# heme
Type: metabolite

Targets:
- Rev-Erb-α [NR1D1] (agonist, selective; human; PMID 18037887, 18006707)
- Rev-Erb-β [NR1D2] (agonist, selective; pKd 6.4; human; PMID 18037887, 18006707, 24872411)